Organism: Picosynechococcus sp. (strain ATCC 27264 / PCC 7002 / PR-6) (Agmenellum quadruplicatum)

Sub-pathway: D-glyceraldehyde 3-phosphate and acetaldehyde from 2-deoxy-alpha-D-ribose 1-phosphate
Step 2 of 2: Deoxyribose-phosphate aldolase, gene deoC (SYNPCC7002_A0756), UniProt B1XI10, EC 4.1.2.4
  2-deoxy-D-ribose 5-phosphate = D-glyceraldehyde 3-phosphate + acetaldehyde [RHEA:12821]
  Location: Cytoplasm
  Evidence for the pathway: by sequence model

Pathway: 2-deoxy-D-ribose 1-phosphate degradation (carbohydrate degradation) in Picosynechococcus sp. (strain ATCC 27264 / PCC 7002 / PR-6) (Agmenellum quadruplicatum).
